Text mining of the figure suggests these Homo sapiens genes: CCR2, TLR7, NPS

Caption: Schemes for nanoparticles loaded with specific agents to target TAM signaling pathways. Nanoparticles target TAMs in the TME via two mechanisms, TAM depletion and TAM reprogramming. The former includes the inhibition of recruitment by blocking the CCL2-CCR2 signaling pathway and survival interference via inhibiting the CSF1-CSF1R signaling pathway. The latter mainly involves cellular re-education to change TAMs into M1 macrophages.
Paper: Nanoparticles Targeting Macrophages as Potential Clinical Therapeutic Agents Against Cancer and Inflammation. Guorong Hu, et al. Front Immunol. 2019;10:1998. PMC6712945, F5
Pathway figure: Schemes for nanoparticles loaded with specific agents to target TAM signaling pathways
